Ortholog: codeinone reductase
KEGG ortholog K13394
Symbol: COR1
EC: 1.1.1.247

Reactions catalysed:
  Morphine + NADP+ <=> Morphinone + NADPH + H+ (R03592)
  Codeine + NADP+ <=> Codeinone + NADPH + H+ (R05124)

Pathways:
  Isoquinoline alkaloid biosynthesis (map00950)
  Metabolic pathways (map01100)
  Biosynthesis of secondary metabolites (map01110)

Modules:
  Morphine biosynthesis, (S)-reticuline => morphine (M00944)

Functional classification:
  Enzymes > 1. Oxidoreductases > 1.1  Acting on the CH-OH group of donors > 1.1.1  With NAD+ or NADP+ as acceptor > 1.1.1.247  codeinone reductase (NADPH)

Cross-references:
  GO: 0047036

References:
  Unterlinner B et al. Molecular cloning and functional expression of codeinone reductase: the penultimate enzyme in morphine biosynthesis in the opium poppy Papaver somniferum. Plant J 18:465-75 (1999) doi:10.1046/j.1365-313X.1999.00470.x
